AGE-RAGE interaction activates the PI3K/Akt pathway and enhances Rb phosphorylation and degradation
AGE/RAGE/Akt pathway contributes to prostate cancer cell proliferation by promoting Rb phosphorylation and degradation. Ji-Ming Bao, et al. Am J Cancer Res. 2015;5(5):1741-1750. PMC4497440, F6

AGE-RAGE interaction activates the PI3K/Akt pathway and enhances Rb phosphorylation and degradation. E2F is released from the E2F/Rb complex and promotes prostate cancer cell proliferation.

Text mining of the figure suggests these Homo sapiens genes: E2F2, PIK3CG, E2F1, E2F4, E2F7, PIK3CD, E2F8, PIK3R4, E2F6, E2F3, E2F5, AKT1, AKT2, AKT3, AGER, PIK3R6, PIK3R3, PIK3CB, PIK3CA, PIK3R5
